# tRNA isopentenyltransferase 1 variant (gene TRIT1, UniProt Q53F11, HMDBP09382, locus 1p34.2)

Organism: Homo sapiens
Type: enzyme
General function: Involved in ATP binding
Domains: IPPT (PF01715), zf-C2H2_jaz (PF12171)

## Associated metabolites
Pyrophosphate; Isopentenyl pyrophosphate; Phosphate

## Gene Ontology
Function: nucleoside binding; purine nucleoside binding; adenyl nucleotide binding; adenyl ribonucleotide binding; atp binding; binding
Process: ncrna metabolic process; metabolic process; macromolecule metabolic process; cellular macromolecule metabolic process; rna metabolic process; trna metabolic process; trna processing

## References
PMID 8125298, PMID 9373149